RHEA:85795: L-Leu-D-Isd-L-Ala-L-Gln + H2O = isoindolamide B + L-leucine

Left side:
- L-Leu-D-Isd-L-Ala-L-Gln [L-Leu-D-Isd-L-Ala-L-Gln zwitterion]: CHEBI:234548; formula C27H40N6O9, charge 0; SMILES CC(C)C[C@H]([NH3+])C(=O)N[C@H](CCOc1cc(O)cc2c1C(=O)N[C@@H]2C)C(=O)N[C@@H](C)C(=O)N[C@@H](CCC(N)=O)C(=O)[O-]
- H2O [water]: CHEBI:15377; formula H2O, charge 0; SMILES O
Right side:
- isoindolamide B [isoindolamide B zwitterion]: CHEBI:234549; formula C21H29N5O8, charge 0; SMILES C[C@H](NC(=O)[C@H]([NH3+])CCOc1cc(O)cc2c1C(=O)N[C@@H]2C)C(=O)N[C@@H](CCC(N)=O)C(=O)[O-]
- L-leucine [L-leucine zwitterion]: CHEBI:57427; formula C6H13NO2, charge 0; SMILES CC(C)C[C@H]([NH3+])C(=O)[O-]
Reaction SMILES (left to right): CC(C)C[C@H]([NH3+])C(=O)N[C@H](CCOC1=C2\C(=O)N[C@H](C)\C2=C/C(O)=C\1)C(=O)N[C@@H](C)C(=O)N[C@@H](CCC(N)=O)C(=O)[O-].[H]O[H]>>C[C@H](NC(=O)[C@H]([NH3+])CCOC1=C2\C(=O)N[C@H](C)\C2=C/C(O)=C\1)C(=O)N[C@@H](CCC(N)=O)C(=O)[O-].CC(C)C[C@H]([NH3+])C(=O)[O-]
Status: approved, chemically balanced.

Enzymes curated in Swiss-Prot (1 proteins, 1 organisms):
- Uncinocarpus reesii (strain UAMH 1704) (Gymnoascus siglerae): uncH, Peptidase uncH (C4JF79; physiological direction left-to-right; experimental; PMID:40387549)

Literature: PMID:40387549
